Regulated entity: CYSLTR2
Type: protein
Organism: Homo sapiens
Identifier: Q9NS75
Protein name: Cysteinyl leukotriene receptor 2

Curated causal relations that act on it:
leukotriene D4(1-) (small molecule) up-regulates the activity of CYSLTR2 by chemical activation.
  Evidence (PMID 31160049; Homo sapiens, HEK-293A cell; Ligand-GPCR dataset): Here we systematically quantified ligand-induced interactions between 148 GPCRs and all 11 unique G alpha subunit C-termini. For each receptor, we probed chimeric G alpha subunit activation via a transforming growth factor-alpha (TGF alpha) shedding response in HEK293 cells lacking endogenous Gq/11- and G12/13- signaling.   We defined positive coupling if any member of the subfamily scored LogRAi ≥ -1 and negative coupling if all of the members scored LogRAi < -1 (Figure 3A-B). ROC analysis gives AUC = 0.78 (Figure S4A) when considering high-confidence known coupling data and suggested a threshold of LogRAi ≥ -1.0 for defining true couplings.   The score associated to this interaction has a LogRAi ≥ -1.0.